MYO16 (myosin XVI)
Signalling relations curated in SPIKE. Organism: Homo sapiens.

- Member of: Myo (family)
- Interacts with: NRXN1 (Y2H) [PMID 12421765]